Pathway figure: Radiation - induced mitochondrial dysfunction manifestations
Paper: Advances in mitochondrial dysfunction in radiation tissue injury. Jianhuang Rong, et al. Front Physiol. 2025;16(NA). PMC12439473, F2
Automatic matches of the figure's words to Homo sapiens gene names (unchecked): BAX, MFN1, MFN2, PINK1

Caption: Schematic diagram of radiation - induced mitochondrial dysfunction manifestations. (A,B) The relationship between mitochondrial dynamic balance (autophagy, fission, fusion) and ROS generation under radiation stress; (C) Presents the vicious cycle process of abnormal mitochondrial energy metabolism: ROS elevation → mtDNA damage → reduced ETC activity → further ROS surge. (D) Presents the radiation - induced mitochondrial - pathway - dependent apoptosis process. Cyt-c binds with intracellular adaptor proteins to form the apoptosome, which activates procaspase-9, followed by the activation of caspase-3 and caspase-7, ultimately initiating a caspase cascade that drives mitochondrial pathway-dependent apoptosis. Bcl-2 family of proteins controls mitochondrial apoptosis and initiates cell death through the pro-apoptotic activity of BAX and Bcl-2 homologous BAK on the mitochondrial outer membrane. The antiapoptotic BCL-2 protein directly binds to BAX and BAK to prevent their oligomerization, ensuring cell survival. Created in BioRender. rong, j. (2025) https://BioRender.com/jb2dzbi
